A lipid-related gene of Arabidopsis thaliana (LIPID MAPS Proteome Database).

EC Number: 1.11.2.3
Catalytic Activity: RH + ROOH = ROH + ROH. {ECO:0000269 PubMed:16956885}.
Cofactor: Name=Ca(2+); Xref=ChEBI:CHEBI:29108;
Cofactor: Name=heme b; Xref=ChEBI:CHEBI:60344; Evidence={ECO:0000250}; Note=Binds 1 heme b (iron(II)-protoporphyrin IX) group. {ECO:0000250};
Function: Calcium-binding peroxygenase involved in the degradation of storage lipid in oil bodies. May be involved in the interaction between oil bodies and vacuoles during seed germination and in the oxylipin signaling pathways and plant defense responses. Can catalyze sulfoxidation of thiobenzamide, hydroxylation of aniline and epoxidation of oleic acid. {ECO:0000269 PubMed:15678336}.
Induction: Down-regulated by light and upon germination. Not induced by abscisic acid or osmotic stress. {ECO:0000269 PubMed:11197322, ECO:0000269 PubMed:15678336}.
Similarity: Belongs to the caleosin family. {ECO:0000305}.
Similarity: Contains 1 EF-hand domain. {ECO:0000305}.
Subcellular Location: Lipid droplet {ECO:0000269 PubMed:21751352}.
Subunit: Homodimer. {ECO:0000250}.
Tissue Specificity: Expressed in roots, cotyledons, hypocotyls, leaves, shoots, flowers, siliques and dry seeds. {ECO:0000269 PubMed:11197322, ECO:0000269 PubMed:15678336}.
KEGG pathways: Cutin, suberine and wax biosynthesis
GO function: calcium ion binding (IDA); heme oxygenase (decyclizing) activity (IDA); linoleic acid epoxygenase activity (IDA); monooxygenase activity (IDA); plant seed peroxidase activity (IEA)
GO process: defense response (TAS); oxylipin biosynthetic process (IDA)
GO component: integral component of membrane (IDA); lipid particle (IEA)
Domains: Caleosin

This is ATPXG2, peroxygenase 2 (Arabidopsis thaliana).